Relations of Homo sapiens SLC9A2 in Recon X, through Pathway Commons
These relations were computed from reaction records, so a cited paper may support only one of the underlying steps.

SLC9A2 catalyses a step that follows the step catalysed by ADA [PMID 2536298, 2581505, 7631746, 8199403, 8595899, 10444453 and 3 more]; AKR1A1 [PMID 2536298, 2581505, 7631746, 8199403, 8595899, 10444453 and 3 more]; AKR1B1 [PMID 2536298, 2581505, 7631746, 8199403, 8595899, 10444453 and 3 more]; ALDH1A3 [PMID 2536298, 2581505, 5498429, 7631746, 8199403, 8595899 and 2 more]; ALDH3A1 [PMID 2536298, 2581505, 5498429, 7631746, 8199403, 8595899 and 2 more]; ALDH3B1 [PMID 2536298, 2581505, 5498429, 7631746, 8199403, 8595899 and 2 more]; ALDH3B2 [PMID 2536298, 2581505, 5498429, 7631746, 8199403, 8595899 and 2 more]; AMPD1 [PMID 1400401, 2345176, 2536298, 2581505, 7631746, 8199403 and 3 more]; AMPD2 [PMID 1400401, 2345176, 2536298, 2581505, 7631746, 8199403 and 3 more]; AMPD3 [PMID 1400401, 2345176, 2536298, 2581505, 7631746, 8199403 and 3 more]; AOC1 [PMID 2051998, 2536298, 2581505, 3111885, 7040832, 7631746 and 16 more]; AOC2 [PMID 2536298, 2581505, 4156831, 7631746, 8199403, 8255365 and 12 more]; AOC3 [PMID 2051998, 2536298, 2581505, 3111885, 4156831, 7040832 and 23 more]; ATP1A1 [PMID 2430951, 2477373, 2536298, 2559024, 2581505, 2838329 and 20 more]; ATP1A2 [PMID 2430951, 2477373, 2536298, 2559024, 2581505, 2838329 and 20 more]; ATP1A3 [PMID 2430951, 2477373, 2536298, 2559024, 2581505, 2838329 and 20 more]; ATP1A4 [PMID 2430951, 2477373, 2536298, 2559024, 2581505, 2838329 and 20 more]; ATP1B1 [PMID 2430951, 2477373, 2536298, 2559024, 2581505, 2838329 and 20 more]; ATP1B2 [PMID 2430951, 2477373, 2536298, 2559024, 2581505, 2838329 and 20 more]; ATP1B3 [PMID 2430951, 2477373, 2536298, 2559024, 2581505, 2838329 and 20 more]; ATP1B4 [PMID 2536298, 2581505, 7631746, 7759094, 8199403, 8595899 and 6 more]; CDA [PMID 2536298, 2581505, 7631746, 7923172, 8001985, 8199403 and 6 more]; CLTRN [PMID 2536298, 2581505, 7631746, 7759094, 8199403, 8595899 and 8 more]; CTH [PMID 2536298, 2581505, 6461656, 7631746, 8199403, 8595899 and 4 more]; DCTD [PMID 2536298, 2581505, 7631746, 7642519, 7685356, 8199403 and 3 more].
SLC9A2 catalyses a step that follows the step catalysed by FTCD [PMID 2536298, 2581505, 7631746, 8199403, 8595899, 10444453 and 2 more]; GDA [PMID 2536298, 2581505, 7631746, 8199403, 8595899, 10075721 and 2 more]; GMPR [PMID 2536298, 2581505, 7631746, 8188226, 8199403, 8595899 and 3 more]; GMPR2 [PMID 2536298, 2581505, 7631746, 8188226, 8199403, 8595899 and 3 more]; GNPDA1 [PMID 2536298, 2581505, 7631746, 8199403, 8595899, 9714720 and 2 more]; GNPDA2 [PMID 2536298, 2581505, 7631746, 8199403, 8595899, 9714720 and 2 more]; HAL [PMID 2536298, 2581505, 7631746, 8199403, 8530107, 8595899 and 2 more]; HIBCH [PMID 2536298, 2581505, 3888072, 7631746, 8199403, 8595899 and 2 more]; HMBS [PMID 2536298, 2581505, 2875434, 7631746, 8199403, 8595899 and 2 more]; IDH1 [PMID 319948, 894284, 2536298, 2581505, 3003502, 4436326 and 6 more]; IDH2 [PMID 319948, 894284, 2536298, 2581505, 3003502, 4436326 and 6 more]; MAOA [PMID 2536298, 2581505, 4156831, 7631746, 8199403, 8255365 and 12 more]; MAOB [PMID 2536298, 2581505, 4156831, 7631746, 8199403, 8255365 and 12 more]; PNPO [PMID 2536298, 2581505, 6380540, 7631746, 8199403, 8595899 and 2 more]; RHBG [PMID 1417776, 2536298, 2581505, 7631746, 8199403, 8595899 and 6 more]; RPIA [PMID 2536298, 2581505, 6403048, 7631746, 8199403, 8595899 and 5 more]; RRM1 [PMID 1324004, 2206910, 2536298, 2581505, 7631746, 7759094 and 11 more]; RRM2 [PMID 1324004, 2206910, 2536298, 2581505, 7631746, 7759094 and 11 more]; RRM2B [PMID 1324004, 2206910, 2536298, 2581505, 7631746, 7759094 and 11 more]; SDS [PMID 2536298, 2581505, 7631746, 8199403, 8595899, 10444453 and 2 more]; SLC10A2 [PMID 2536298, 2581505, 6469982, 7592981, 7631746, 7759094 and 9 more]; SLC12A1 [PMID 2536298, 2581505, 7629105, 7631746, 7759094, 8199403 and 8 more]; SLC12A3 [PMID 2536298, 2581505, 7631746, 7759094, 8199403, 8528245 and 7 more]; SLC12A4 [PMID 2536298, 2581505, 7631746, 8199403, 8595899, 8663127 and 7 more]; SLC12A6 [PMID 2536298, 2581505, 7631746, 8199403, 8595899, 8663127 and 7 more].
SLC9A2 catalyses a step that follows the step catalysed by SLC12A7 [PMID 2536298, 2581505, 7631746, 8199403, 8595899, 8663127 and 7 more]; SLC13A1 [PMID 2536298, 2581505, 7631746, 7759094, 8199403, 8595899 and 5 more]; SLC13A2 [PMID 2536298, 2581505, 7631746, 7759094, 8199403, 8595899 and 7 more]; SLC13A3 [PMID 2536298, 2581505, 7631746, 7759094, 8199403, 8595899 and 5 more]; SLC13A4 [PMID 2536298, 2581505, 7631746, 7759094, 8199403, 8595899 and 5 more]; SLC13A5 [PMID 2536298, 2581505, 7631746, 7759094, 8199403, 8595899 and 7 more]; SLC17A1 [PMID 2536298, 2581505, 7631746, 7759094, 8199403, 8595899 and 7 more]; SLC17A2 [PMID 2536298, 2581505, 7631746, 7759094, 8199403, 8595899 and 7 more]; SLC17A3 [PMID 2536298, 2581505, 7631746, 7759094, 8199403, 8595899 and 7 more]; SLC17A4 [PMID 2536298, 2581505, 7631746, 7759094, 8199403, 8595899 and 7 more]; SLC1A1 [PMID 2536298, 2581505, 7631746, 7759094, 8199403, 8595899 and 4 more]; SLC1A2 [PMID 2536298, 2581505, 7631746, 7759094, 8199403, 8595899 and 4 more]; SLC1A4 [PMID 2536298, 2581505, 7631746, 7759094, 8199403, 8595899 and 6 more]; SLC1A5 [PMID 2536298, 2581505, 7631746, 7759094, 8199403, 8595899 and 4 more]; SLC1A6 [PMID 2536298, 2581505, 7631746, 7759094, 8199403, 8595899 and 4 more]; SLC1A7 [PMID 2536298, 2581505, 7631746, 7759094, 8199403, 8595899 and 4 more]; SLC20A1 [PMID 2536298, 2581505, 7631746, 7759094, 8199403, 8595899 and 7 more]; SLC22A5 [PMID 2536298, 2581505, 7631746, 7759094, 8199403, 8595899 and 10 more]; SLC23A1 [PMID 2536298, 2581505, 7631746, 7759094, 8199403, 8595899 and 11 more]; SLC24A2 [PMID 2536298, 2581505, 7631746, 7759094, 8199403, 8595899 and 9 more]; SLC24A3 [PMID 2536298, 2581505, 7631746, 7759094, 8199403, 8595899 and 9 more]; SLC25A20 [PMID 2536298, 2581505, 7631746, 7759094, 8199403, 8595899 and 4 more]; SLC27A2 [PMID 2536298, 2581505, 7631746, 7759094, 8199403, 8595899 and 6 more]; SLC27A3 [PMID 2536298, 2581505, 7631746, 7759094, 8199403, 8595899 and 6 more]; SLC27A4 [PMID 2536298, 2581505, 7631746, 7759094, 8199403, 8595899 and 6 more].
SLC9A2 catalyses a step that follows the step catalysed by SLC27A5 [PMID 2536298, 2581505, 7631746, 7759094, 8199403, 8595899 and 6 more]; SLC28A2 [PMID 2536298, 2581505, 7631746, 7759094, 8199403, 8595899 and 4 more]; SLC28A3 [PMID 2536298, 2581505, 7631746, 7759094, 8199403, 8595899 and 4 more]; SLC34A2 [PMID 2536298, 2581505, 7631746, 7759094, 8199403, 8595899 and 7 more]; SLC34A3 [PMID 2536298, 2581505, 7631746, 7759094, 8199403, 8595899 and 7 more]; SLC38A1 [PMID 1348489, 1376926, 2536298, 2581505, 7534987, 7631746 and 18 more]; SLC38A2 [PMID 1348489, 2536298, 2581505, 7534987, 7631746, 7759094 and 16 more]; SLC38A3 [PMID 2536298, 2581505, 7631746, 7759094, 8199403, 8595899 and 6 more]; SLC38A4 [PMID 1348489, 1376926, 2536298, 2581505, 7534987, 7631746 and 18 more]; SLC38A5 [PMID 2536298, 2581505, 7631746, 7759094, 8199403, 8595899 and 6 more]; SLC3A1 [PMID 2536298, 2581505, 7631746, 7759094, 8199403, 8595899 and 4 more]; SLC3A2 [PMID 1348489, 1376926, 2536298, 2581505, 7534987, 7631746 and 18 more]; SLC4A10 [PMID 2536298, 2581505, 7631746, 7759094, 8199403, 8595899 and 4 more]; SLC4A7 [PMID 2536298, 2581505, 7631746, 7759094, 8199403, 8595899 and 16 more]; SLC4A8 [PMID 2536298, 2581505, 7631746, 7759094, 8199403, 8595899 and 4 more]; SLC5A1 [PMID 1372904, 2490366, 2536298, 2581505, 7537337, 7631746 and 19 more]; SLC5A10 [PMID 1372904, 1415574, 2536298, 2581505, 7537337, 7631746 and 12 more]; SLC5A11 [PMID 1372904, 2536298, 2581505, 7537337, 7631746, 7759094 and 10 more]; SLC5A12 [PMID 1372904, 1415574, 2536298, 2581505, 7537337, 7631746 and 12 more]; SLC5A2 [PMID 1372904, 1415574, 2536298, 2581505, 7537337, 7631746 and 12 more]; SLC5A3 [PMID 1372904, 1415574, 2490366, 2536298, 2581505, 7537337 and 23 more]; SLC5A5 [PMID 1372904, 2490366, 2536298, 2581505, 7537337, 7631746 and 17 more]; SLC5A7 [PMID 2536298, 2581505, 7631746, 7759094, 8199403, 8595899 and 6 more]; SLC5A9 [PMID 1372904, 1415574, 2536298, 2581505, 7537337, 7631746 and 13 more]; SLC6A1 [PMID 2536298, 2581505, 7631746, 7759094, 8199403, 8595899 and 4 more].
SLC9A2 catalyses a step that follows the step catalysed by SLC6A11 [PMID 2536298, 2581505, 7631746, 7759094, 8199403, 8595899 and 4 more]; SLC6A12 [PMID 2536298, 2581505, 7631746, 7759094, 8199403, 8595899 and 4 more]; SLC6A13 [PMID 2536298, 2581505, 7631746, 7759094, 8199403, 8595899 and 4 more]; SLC6A14 [PMID 1348489, 1376926, 2536298, 2581505, 7534987, 7631746 and 21 more]; SLC6A2 [PMID 2536298, 2581505, 7631746, 7759094, 8199403, 8595899 and 4 more]; SLC6A20 [PMID 2536298, 2581505, 7631746, 7759094, 8199403, 8595899 and 8 more]; SLC6A3 [PMID 2536298, 2581505, 7631746, 7759094, 8199403, 8595899 and 4 more]; SLC6A4 [PMID 2536298, 2581505, 7631746, 7759094, 8199403, 8595899 and 4 more]; SLC6A5 [PMID 2536298, 2581505, 7631746, 7759094, 8199403, 8595899 and 4 more]; SLC6A6 [PMID 1324004, 2206910, 2536298, 2581505, 7631746, 7759094 and 11 more]; SLC6A7 [PMID 2536298, 2581505, 7631746, 7759094, 8199403, 8595899 and 4 more]; SLC6A8 [PMID 2536298, 2581505, 7631746, 7759094, 8199403, 8595899 and 4 more]; SLC7A1 [PMID 1348489, 1376926, 2536298, 2581505, 7534987, 7631746 and 18 more]; SLC7A2 [PMID 1348489, 1376926, 2536298, 2581505, 7534987, 7631746 and 18 more]; SLC7A3 [PMID 1348489, 1376926, 2536298, 2581505, 7534987, 7631746 and 18 more]; SLC7A5 [PMID 2536298, 2581505, 7631746, 7759094, 8199403, 8595899 and 5 more]; SLC7A6 [PMID 2536298, 2581505, 7631746, 7759094, 8199403, 8595899 and 7 more]; SLC7A7 [PMID 2536298, 2581505, 7631746, 7759094, 8199403, 8595899 and 6 more]; SLC7A9 [PMID 2536298, 2581505, 7631746, 7759094, 8199403, 8595899 and 4 more]; SLC8A2 [PMID 2484986, 2536298, 2581505, 7631746, 7759094, 8199403 and 5 more]; SLC9A1 [PMID 2536298, 2581505, 7631746, 7759094, 8199403, 8595899 and 3 more]; SLC9A3 [PMID 2536298, 2581505, 7631746, 7759094, 8199403, 8595899 and 3 more]; SLC9A4 [PMID 2536298, 2581505, 7631746, 7759094, 8199403, 8595899 and 3 more]; SLC9A7 [PMID 2536298, 2581505, 7631746, 7759094, 8199403, 8595899 and 5 more]; SLC9A8 [PMID 2536298, 2581505, 7631746, 7759094, 8199403, 8595899 and 5 more].
SLC9A2 catalyses a step that precedes the step catalysed by AKR1A1 [PMID 2536298, 2581505, 7631746, 8199403, 8595899, 10444453 and 3 more]; AKR1B1 [PMID 2536298, 2581505, 7631746, 8199403, 8595899, 10444453 and 3 more]; ATP1A1 [PMID 2430951, 2477373, 2536298, 2559024, 2581505, 2838329 and 20 more]; ATP1A2 [PMID 2430951, 2477373, 2536298, 2559024, 2581505, 2838329 and 20 more]; ATP1A3 [PMID 2430951, 2477373, 2536298, 2559024, 2581505, 2838329 and 20 more]; ATP1A4 [PMID 2430951, 2477373, 2536298, 2559024, 2581505, 2838329 and 20 more]; ATP1B1 [PMID 2430951, 2477373, 2536298, 2559024, 2581505, 2838329 and 20 more]; ATP1B2 [PMID 2430951, 2477373, 2536298, 2559024, 2581505, 2838329 and 20 more]; ATP1B3 [PMID 2430951, 2477373, 2536298, 2559024, 2581505, 2838329 and 20 more]; ATP1B4 [PMID 2536298, 2581505, 7631746, 7759094, 8199403, 8595899 and 6 more]; CLTRN [PMID 2536298, 2581505, 7631746, 7759094, 8199403, 8595899 and 8 more]; CTPS1 [PMID 2536298, 2581505, 7631746, 8199403, 8595899, 10444453 and 1 more]; DCTD [PMID 2536298, 2581505, 7631746, 7642519, 7685356, 8199403 and 3 more]; GLUL [PMID 2536298, 2581505, 7631746, 8199403, 8595899, 10444453 and 1 more]; HIBCH [PMID 2536298, 2581505, 3888072, 7631746, 8199403, 8595899 and 2 more]; LGSN [PMID 2536298, 2581505, 7631746, 8199403, 8595899, 10444453 and 1 more]; PNPO [PMID 2536298, 2581505, 6380540, 7631746, 8199403, 8595899 and 2 more]; RHBG [PMID 1417776, 2536298, 2581505, 7631746, 8199403, 8595899 and 6 more]; RPIA [PMID 2536298, 2581505, 6403048, 7631746, 8199403, 8595899 and 5 more]; RRM1 [PMID 1324004, 2206910, 2536298, 2581505, 7631746, 7759094 and 11 more]; RRM2 [PMID 1324004, 2206910, 2536298, 2581505, 7631746, 7759094 and 11 more]; RRM2B [PMID 1324004, 2206910, 2536298, 2581505, 7631746, 7759094 and 11 more]; SLC10A2 [PMID 2536298, 2581505, 6469982, 7592981, 7631746, 7759094 and 9 more]; SLC12A1 [PMID 2536298, 2581505, 7629105, 7631746, 7759094, 8199403 and 8 more]; SLC12A3 [PMID 2536298, 2581505, 7631746, 7759094, 8199403, 8528245 and 7 more].
SLC9A2 catalyses a step that precedes the step catalysed by SLC12A4 [PMID 2536298, 2581505, 7631746, 8199403, 8595899, 8663127 and 7 more]; SLC12A6 [PMID 2536298, 2581505, 7631746, 8199403, 8595899, 8663127 and 7 more]; SLC12A7 [PMID 2536298, 2581505, 7631746, 8199403, 8595899, 8663127 and 7 more]; SLC13A1 [PMID 2536298, 2581505, 7631746, 7759094, 8199403, 8595899 and 5 more]; SLC13A2 [PMID 2536298, 2581505, 7631746, 7759094, 8199403, 8595899 and 7 more]; SLC13A3 [PMID 2536298, 2581505, 7631746, 7759094, 8199403, 8595899 and 5 more]; SLC13A4 [PMID 2536298, 2581505, 7631746, 7759094, 8199403, 8595899 and 5 more]; SLC13A5 [PMID 2536298, 2581505, 7631746, 7759094, 8199403, 8595899 and 7 more]; SLC17A1 [PMID 2536298, 2581505, 7631746, 8199403, 8595899, 8815811 and 5 more]; SLC17A2 [PMID 2536298, 2581505, 7631746, 8199403, 8595899, 8815811 and 5 more]; SLC17A3 [PMID 2536298, 2581505, 7631746, 8199403, 8595899, 8815811 and 8 more]; SLC17A4 [PMID 2536298, 2581505, 7631746, 8199403, 8595899, 8815811 and 5 more]; SLC1A1 [PMID 2536298, 2581505, 7631746, 7759094, 8199403, 8595899 and 4 more]; SLC1A2 [PMID 2536298, 2581505, 7631746, 7759094, 8199403, 8595899 and 4 more]; SLC1A4 [PMID 2536298, 2581505, 7631746, 7759094, 8199403, 8595899 and 6 more]; SLC1A5 [PMID 2536298, 2581505, 7631746, 7759094, 8199403, 8595899 and 4 more]; SLC1A6 [PMID 2536298, 2581505, 7631746, 7759094, 8199403, 8595899 and 4 more]; SLC1A7 [PMID 2536298, 2581505, 7631746, 7759094, 8199403, 8595899 and 4 more]; SLC20A1 [PMID 2536298, 2581505, 7631746, 8199403, 8595899, 8815811 and 5 more]; SLC22A5 [PMID 2536298, 2581505, 7631746, 7759094, 8199403, 8595899 and 10 more]; SLC23A1 [PMID 2536298, 2581505, 7631746, 7759094, 8199403, 8595899 and 11 more]; SLC24A2 [PMID 2536298, 2581505, 7631746, 7759094, 8199403, 8595899 and 9 more]; SLC24A3 [PMID 2536298, 2581505, 7631746, 7759094, 8199403, 8595899 and 9 more]; SLC25A20 [PMID 2536298, 2581505, 7631746, 7759094, 8199403, 8595899 and 4 more]; SLC27A2 [PMID 2536298, 2581505, 7631746, 7759094, 8199403, 8595899 and 6 more].
SLC9A2 catalyses a step that precedes the step catalysed by SLC27A3 [PMID 2536298, 2581505, 7631746, 7759094, 8199403, 8595899 and 6 more]; SLC27A4 [PMID 2536298, 2581505, 7631746, 7759094, 8199403, 8595899 and 6 more]; SLC27A5 [PMID 2536298, 2581505, 7631746, 7759094, 8199403, 8595899 and 6 more]; SLC28A2 [PMID 2536298, 2581505, 7631746, 7759094, 8199403, 8595899 and 4 more]; SLC28A3 [PMID 2536298, 2581505, 7631746, 7759094, 8199403, 8595899 and 4 more]; SLC34A2 [PMID 2536298, 2581505, 7631746, 8199403, 8595899, 8815811 and 5 more]; SLC34A3 [PMID 2536298, 2581505, 7631746, 8199403, 8595899, 8815811 and 5 more]; SLC38A1 [PMID 1348489, 1376926, 2536298, 2581505, 7534987, 7631746 and 18 more]; SLC38A2 [PMID 1348489, 2536298, 2581505, 7534987, 7631746, 7759094 and 16 more]; SLC38A3 [PMID 2536298, 2581505, 7631746, 7759094, 8199403, 8595899 and 6 more]; SLC38A4 [PMID 1348489, 1376926, 2536298, 2581505, 7534987, 7631746 and 18 more]; SLC38A5 [PMID 2536298, 2581505, 7631746, 7759094, 8199403, 8595899 and 6 more]; SLC3A1 [PMID 2536298, 2581505, 7631746, 7759094, 8199403, 8595899 and 4 more]; SLC3A2 [PMID 1348489, 1376926, 2536298, 2581505, 7534987, 7631746 and 18 more]; SLC4A10 [PMID 2536298, 2581505, 7631746, 7759094, 8199403, 8595899 and 4 more]; SLC4A7 [PMID 2536298, 2581505, 7631746, 7759094, 8199403, 8595899 and 16 more]; SLC4A8 [PMID 2536298, 2581505, 7631746, 7759094, 8199403, 8595899 and 4 more]; SLC5A1 [PMID 1372904, 2490366, 2536298, 2581505, 7537337, 7631746 and 19 more]; SLC5A10 [PMID 1372904, 1415574, 2536298, 2581505, 7537337, 7631746 and 12 more]; SLC5A11 [PMID 1372904, 2536298, 2581505, 7537337, 7631746, 7759094 and 10 more]; SLC5A12 [PMID 1372904, 1415574, 2536298, 2581505, 7537337, 7631746 and 12 more]; SLC5A2 [PMID 1372904, 1415574, 2536298, 2581505, 7537337, 7631746 and 12 more]; SLC5A3 [PMID 1372904, 1415574, 2490366, 2536298, 2581505, 7537337 and 23 more]; SLC5A5 [PMID 1372904, 2490366, 2536298, 2581505, 7537337, 7631746 and 17 more]; SLC5A7 [PMID 2536298, 2581505, 7631746, 7759094, 8199403, 8595899 and 6 more].
SLC9A2 catalyses a step that precedes the step catalysed by SLC5A9 [PMID 1372904, 1415574, 2536298, 2581505, 7537337, 7631746 and 13 more]; SLC6A1 [PMID 2536298, 2581505, 7631746, 7759094, 8199403, 8595899 and 4 more]; SLC6A11 [PMID 2536298, 2581505, 7631746, 7759094, 8199403, 8595899 and 4 more]; SLC6A12 [PMID 2536298, 2581505, 7631746, 7759094, 8199403, 8595899 and 4 more]; SLC6A13 [PMID 2536298, 2581505, 7631746, 7759094, 8199403, 8595899 and 4 more]; SLC6A14 [PMID 1348489, 1376926, 2536298, 2581505, 7534987, 7631746 and 21 more]; SLC6A2 [PMID 2536298, 2581505, 7631746, 7759094, 8199403, 8595899 and 4 more]; SLC6A20 [PMID 2536298, 2581505, 7631746, 7759094, 8199403, 8595899 and 8 more]; SLC6A3 [PMID 2536298, 2581505, 7631746, 7759094, 8199403, 8595899 and 4 more]; SLC6A4 [PMID 2536298, 2581505, 7631746, 7759094, 8199403, 8595899 and 4 more]; SLC6A5 [PMID 2536298, 2581505, 7631746, 7759094, 8199403, 8595899 and 4 more]; SLC6A6 [PMID 1324004, 2206910, 2536298, 2581505, 7631746, 7759094 and 11 more]; SLC6A7 [PMID 2536298, 2581505, 7631746, 7759094, 8199403, 8595899 and 4 more]; SLC6A8 [PMID 2536298, 2581505, 7631746, 7759094, 8199403, 8595899 and 4 more]; SLC7A1 [PMID 1348489, 1376926, 2536298, 2581505, 7534987, 7631746 and 18 more]; SLC7A2 [PMID 1348489, 1376926, 2536298, 2581505, 7534987, 7631746 and 18 more]; SLC7A3 [PMID 1348489, 1376926, 2536298, 2581505, 7534987, 7631746 and 18 more]; SLC7A5 [PMID 2536298, 2581505, 7631746, 7759094, 8199403, 8595899 and 5 more]; SLC7A6 [PMID 2536298, 2581505, 7631746, 7759094, 8199403, 8595899 and 7 more]; SLC7A7 [PMID 2536298, 2581505, 7631746, 7759094, 8199403, 8595899 and 6 more]; SLC7A9 [PMID 2536298, 2581505, 7631746, 8199403, 8595899, 10444453 and 2 more]; SLC8A2 [PMID 2484986, 2536298, 2581505, 7631746, 7759094, 8199403 and 5 more]; SLC9A1 [PMID 2536298, 2581505, 7631746, 7759094, 8199403, 8595899 and 3 more]; SLC9A3 [PMID 2536298, 2581505, 7631746, 7759094, 8199403, 8595899 and 3 more]; SLC9A4 [PMID 2536298, 2581505, 7631746, 7759094, 8199403, 8595899 and 3 more].
SLC9A2 catalyses a step that precedes the step catalysed by SLC9A7 [PMID 2536298, 2581505, 7631746, 7759094, 8199403, 8595899 and 7 more]; SLC9A8 [PMID 2536298, 2581505, 7631746, 7759094, 8199403, 8595899 and 6 more].
SLC9A2 controls transport of the chemical Sodium [PMID 2536298, 2581505, 7631746, 7759094, 8199403, 8595899 and 3 more]; ammonium [PMID 2536298, 2581505, 7631746, 8199403, 8595899, 10444453 and 1 more].